# Nitrogen Metabolism (SMP0000778, PW000755)

Organism: Escherichia coli
Category: Metabolite Pathway / Metabolic

## Summary
Nitrogen and nitrogen cycle play an important role in biological process for many microorganisms as catalyzing different reactions. For example, nitrate reduction is used for conversion into ammonia and denitrification, where denitrification is an important cellular respiration process. Nitrogenase enzyme in prokaryotes can fix the atmospheric nitrogen by catalyzing nitrogen fixation (i.e. reduction of nitrogen to ammonia). Nitrate can be introduced into the cytoplasm through a nitrate:nitrite antiporter NarK or a nitrate/nitrite transporter NarU. Nitrate is then reduced by a nitrate reductase resulting in the release of water, an acceptor, and a nitrite. Nitrite can also be introduced into the cytoplasm through a nitrate:nitrite antiporter NarK. Nitrite can be reduced by an NADPH-dependent nitrite reductase resulting in water, NAD, and ammonia. Nitrite can interact with a hydrogen ion and ferrocytochrome c through a cytochrome c-552 ferricytochrome resulting in the release of ferricytochrome c, water, and ammonia. Another process by which ammonia is produced is by a reversible reaction of hydroxylamine with a reduced acceptor through a hydroxylamine reductase. This results in an acceptor, water, and ammonia. Water and carbon dioxide react through a carbonate dehydratase resulting in carbamic acid. This compound reacts spontaneously with hydrogen ion resulting in the release of carbon dioxide and ammonia. Carbon dioxide can interact with water through a carbonic anhydrase resulting in hydrogen carbonate. This compound interacts with cyanate and hydrogen ion through a cyanate hydratase resulting in a carbamic acid. Ammonia can be metabolized by reacting with L-glutamine and ATP-driven glutamine synthetase resulting in ADP, phosphate, and L-glutamine. The latter compound reacts with oxoglutaric acid and hydrogen ion through an NADPH-dependent glutamate synthase resulting in the release of NADP and L-glutamic acid. L-Glutamic acid reacts with water through an NADP-specific glutamate dehydrogenase resulting in the release of oxoglutaric acid, NADPH, hydrogen ion, and ammonia.

## Reactions
1. Ammonia + L-Glutamine + Adenosine triphosphate => Adenosine diphosphate + L-Glutamine + Phosphate; enzyme: Glutamine synthetase (glnA)
2. 6 a reduced flavodoxin + Water + Nitrogen + Adenosine triphosphate <=> an oxidized flavodoxin + Adenosine diphosphate + 2 Ammonia + Phosphate; enzyme: Flavodoxin-1 (fldA)
3. Nitrate + Cytochrome c-552 (nrfA) <=> Water + Nitrite + Cytochrome c-552 (nrfA); enzyme: Nitrate Reductase (narW, narY, narJ, narZ, narG, narH, napA, narI, narV, napB); EC 1.7.99.4
4. Transport: Nitrate [Periplasmic Space] + Nitrite [Cytosol] => Nitrite [Periplasmic Space] + Nitrate [Cytosol]; transporter: Nitrite extrusion protein 2 (narU)
5. Transport: Nitrite [Periplasmic Space] => Nitrite [Cytosol]; transporter: Nitrite extrusion protein 1 (narK)
6. 3 NADH + Nitrite + 5 Hydrogen Ion => 2 Water + Ammonia + 3 NAD; enzyme: nitrite reductase (nirD, nirB); EC 1.7.1.15
7. Nitrite + 7 Hydrogen Ion + 6 ferrocytochrome c <=> 2 Water + Ammonia + 6 ferricytochrome c; enzyme: Cytochrome c-552 (nrfA); EC 1.7.2.2
8. Water + Carbon dioxide => Hydrogen carbonate; enzyme: carbonic anhydrase (can, cynT); EC 4.2.1.1
9. Cyanate + Hydrogen carbonate + Hydrogen Ion => Carbamic acid; enzyme: Cyanate hydratase (cynS); EC 4.2.1.104
10. Hydrogen Ion + Carbamic acid => Ammonia + Carbon dioxide
11. Water + Carbon dioxide => Carbamic acid; enzyme: carbonate dehydratase (yahI, yqeA, ybcF); EC 2.7.2.2
12. Oxoglutaric acid + Hydrogen Ion + L-Glutamine + NADPH => 2 L-Glutamic acid + NADP; enzyme: glutamate synthase (gltB, gltD)
13. Water + L-Glutamic acid + NADP => Ammonia + Oxoglutaric acid + Hydrogen + NADPH; enzyme: NADP-specific glutamate dehydrogenase (gdhA)

## Proteins
Glutamine synthetase (glnA, P0A9C5); Nitrite reductase [NAD(P)H] small subunit (nirD, P0A9I8); Respiratory nitrate reductase 2 alpha chain (narZ, P19319); Respiratory nitrate reductase 2 beta chain (narY, P19318); Probable nitrate reductase molybdenum cofactor assembly chaperone NarW (narW, P19317); Respiratory nitrate reductase 2 gamma chain (narV, P0AF32); Nitrite extrusion protein 1 (narK, P10903); Carbonic anhydrase 1 (cynT, P0ABE9); Flavodoxin-1 (fldA, P61949); Cytochrome c-552 (nrfA, P0ABK9); NADP-specific glutamate dehydrogenase (gdhA, P00370); Nitrite reductase [NAD(P)H] large subunit (nirB, P08201); Cyanate hydratase (cynS, P00816); Carbamate kinase-like protein yqeA (yqeA, Q46807); Respiratory nitrate reductase 1 alpha chain (narG, P09152); Glutamate synthase [NADPH] large chain (gltB, P09831); Glutamate synthase [NADPH] small chain (gltD, P09832); putative carbonate kinase (ybcF, P37306); cytochrom c550 subunit nitrate reductase (napB, P0ABL3); Nitrite extrusion protein 2 (narU, P37758); Respiratory nitrate reductase 1 gamma chain (narI, P11350); Respiratory nitrate reductase 1 beta chain (narH, P11349); Periplasmic nitrate reductase (napA, P33937); Carbonic anhydrase 2 (can, P61517); Nitrate reductase molybdenum cofactor assembly chaperone NarJ (narJ, P0AF26); Carbamate kinase-like protein yahI (yahI, P77624)

## Metabolites
Adenosine diphosphate; Adenosine triphosphate; Ammonia; Carbamic acid; Carbon dioxide; Cyanate; Hydrogen; Hydrogen Ion; Hydrogen carbonate; L-Glutamic acid; L-Glutamine; NAD; NADH; NADP; NADPH; Nitrate; Nitrite; Nitrogen; Oxoglutaric acid; Phosphate; Water; a reduced flavodoxin; an oxidized flavodoxin; ferricytochrome c; ferrocytochrome c

## References
PMID 239942, PMID 7904829, PMID 1363912, PMID 7999752, PMID 7961766, PMID 9720863, PMID 10231487, PMID 28753, PMID 14104, PMID 12366843, PMID 26660, PMID 15819889, PMID 7934939, PMID 8265357, PMID 9278503, PMID 8202364, PMID 16738553, PMID 3049588, PMID 2822670